EIF2B5: innate immunity interactions
Curated in InnateDB. Organism: Homo sapiens.

APP physically associates with EIF2B5 (physical association). protein array, PMID 21832049